Complex: DNA ligase IV-XRCC1 complex
Species: Homo sapiens
Database: CORUM
Functions: nucleus; DNA repair
Cell line: HeLa cells
Purification: affinity chromatography technology
Reference: PMID 7760816

Subunits (2):
- LIG4 (DNA ligase 4): DNA ligase 4
- XRCC1 (X-ray repair cross complementing 1): DNA repair protein XRCC1
